Pathway: UDP-N-acetyl-alpha-D-glucosamine biosynthesis
Organism: Escherichia coli O139:H28 (strain E24377A / ETEC)

Class: Nucleotide-sugar biosynthesis

Sub-pathway: N-acetyl-alpha-D-glucosamine 1-phosphate from alpha-D-glucosamine 6-phosphate (route II)
Step 2 of 2: Bifunctional protein GlmU, gene glmU (EcE24377A_4245), UniProt A7ZTU1, EC 2.7.7.23, 2.3.1.157
  alpha-D-glucosamine 1-phosphate + acetyl-CoA = N-acetyl-alpha-D-glucosamine 1-phosphate + CoA + H(+) [RHEA:13725]
  N-acetyl-alpha-D-glucosamine 1-phosphate + UTP + H(+) = UDP-N-acetyl-alpha-D-glucosamine + diphosphate [RHEA:13509]
  Cofactors: Mg(2+)
  Location: Cytoplasm
  Function: Catalyzes the last two sequential reactions in the de novo biosynthetic pathway for UDP-N-acetylglucosamine (UDP-GlcNAc). The C-terminal domain catalyzes the transfer of acetyl group from acetyl coenzyme A to glucosamine-1-phosphate (GlcN-1-P) to produce N-acetylglucosamine-1-phosphate (GlcNAc-1-P), which is converted into UDP-GlcNAc by the transfer of uridine 5-monophosphate (from uridine 5-triphosphate), a reaction catalyzed by the N-terminal domain.
  Evidence for the pathway: by sequence model

Sub-pathway: UDP-N-acetyl-alpha-D-glucosamine from N-acetyl-alpha-D-glucosamine 1-phosphate
Step 1 of 1: Bifunctional protein GlmU, gene glmU (EcE24377A_4245), UniProt A7ZTU1, EC 2.7.7.23, 2.3.1.157
  alpha-D-glucosamine 1-phosphate + acetyl-CoA = N-acetyl-alpha-D-glucosamine 1-phosphate + CoA + H(+) [RHEA:13725]
  N-acetyl-alpha-D-glucosamine 1-phosphate + UTP + H(+) = UDP-N-acetyl-alpha-D-glucosamine + diphosphate [RHEA:13509]
  Cofactors: Mg(2+)
  Location: Cytoplasm
  Function: Catalyzes the last two sequential reactions in the de novo biosynthetic pathway for UDP-N-acetylglucosamine (UDP-GlcNAc). The C-terminal domain catalyzes the transfer of acetyl group from acetyl coenzyme A to glucosamine-1-phosphate (GlcN-1-P) to produce N-acetylglucosamine-1-phosphate (GlcNAc-1-P), which is converted into UDP-GlcNAc by the transfer of uridine 5-monophosphate (from uridine 5-triphosphate), a reaction catalyzed by the N-terminal domain.
  Evidence for the pathway: by sequence model
